IMP biosynthesis via de novo pathway in Chloroflexus aurantiacus (strain ATCC 29366 / DSM 635 / J-10-fl)

Class: Purine metabolism

Sub-pathway: 5-amino-1-(5-phospho-D-ribosyl)imidazole-4-carboxamide from 5-amino-1-(5-phospho-D-ribosyl)imidazole-4-carboxylate
Step 1 of 2: Phosphoribosylaminoimidazole-succinocarboxamide synthase, gene purC (Caur_1261), UniProt A9WK38, EC 6.3.2.6
  5-amino-1-(5-phospho-D-ribosyl)imidazole-4-carboxylate + L-aspartate + ATP = (2S)-2-[5-amino-1-(5-phospho-beta-D-ribosyl)imidazole-4-carboxamido]succinate + ADP + phosphate + 2 H(+) [RHEA:22628]
  Evidence for the pathway: by sequence model

Sub-pathway: 5-formamido-1-(5-phospho-D-ribosyl)imidazole-4-carboxamide from 5-amino-1-(5-phospho-D-ribosyl)imidazole-4-carboxamide (10-formyl THF route)
Step 1 of 1: Bifunctional purine biosynthesis protein PurH, gene purH (Caur_2058), UniProt A9WEK8, EC 2.1.2.3, 3.5.4.10
  (6R)-10-formyltetrahydrofolate + 5-amino-1-(5-phospho-beta-D-ribosyl)imidazole-4-carboxamide = 5-formamido-1-(5-phospho-D-ribosyl)imidazole-4-carboxamide + (6S)-5,6,7,8-tetrahydrofolate [RHEA:22192]
  IMP + H2O = 5-formamido-1-(5-phospho-D-ribosyl)imidazole-4-carboxamide [RHEA:18445]
  Evidence for the pathway: by sequence model

Sub-pathway: IMP from 5-formamido-1-(5-phospho-D-ribosyl)imidazole-4-carboxamide
Step 1 of 1: Bifunctional purine biosynthesis protein PurH, gene purH (Caur_2058), UniProt A9WEK8, EC 2.1.2.3, 3.5.4.10
  (6R)-10-formyltetrahydrofolate + 5-amino-1-(5-phospho-beta-D-ribosyl)imidazole-4-carboxamide = 5-formamido-1-(5-phospho-D-ribosyl)imidazole-4-carboxamide + (6S)-5,6,7,8-tetrahydrofolate [RHEA:22192]
  IMP + H2O = 5-formamido-1-(5-phospho-D-ribosyl)imidazole-4-carboxamide [RHEA:18445]
  Evidence for the pathway: by sequence model
